MNXR151926: RXN-4545.c

Reaction: cis-Zeatin riboside monophosphate (MNXM722804) = cis-hydroxy-prenyl-tRNA (MNXM726714)
Not balanced or not checked.
Compounds:
- cis-Zeatin riboside monophosphate (MNXM722804; chebi:80493), C15H22N5O8P, charge 0, SMILES C/C(=C/CNC1=C2N=CN([C@@H]3O[C@H](COP(=O)(O)O)[C@@H](O)[C@H]3O)C2=NC=N1)CO
- cis-hydroxy-prenyl-tRNA (MNXM726714; metacycM:Cis-Prenyl-tRNAs), C15H19N5O11P2*2, charge -2, SMILES [*]OP(=O)([O-])OC[C@H]1O[C@@H](N2C=NC3=C(NC/C=C(/C)CO)N=CN=C32)[C@H](O)[C@@H]1OP(=O)([O-])O[*]

The same reaction in each source database:
- MetaCyc RXN-4545: cis-hydroxy-prenyl-tRNA => cis-zeatin riboside monophosphate
- ModelSEED rxn23959 (RXN-4545.c): Cis-Prenyl-tRNAs = cis-Zeatin riboside monophosphate
